MYBPC2
Organism: Homo sapiens
Identifier: Q14324
Protein name: Myosin-binding protein C, fast-type

Regulation collected from pathway and interaction resources:
- Binding partners, no direction known: GRB2 [DOMINO, SPIKE; PMID 17474147]

Intercellular roles and location: intracellular